Pathway figure: Guardian of corpulence: a hypothesis on p53 signaling in the fat cell
Paper: Guardian of corpulence: a hypothesis on p53 signaling in the fat cell. Merlijn Bazuine, et al. Clin Lipidol. ;4(2):231. PMC2746679, F3
Text mining of the figure suggests these Homo sapiens genes: PRKAG3, PRKAB1, PRKAB2, PRKAA1, PRKAA2, MDM4, MDM2, PRKAG2, PRKAG1, TP53

Caption: Negative- (closed arrow –•) and positive- (open arrow →) feedback loops involved in p53 signaling are highlighted and the manner in which they intertwine to synchronize regulation of the cell cycle with the regulation of protein synthesis. Indicated are classical components of the p53-mediated cell-cycle arrest pathway: Mdm2, Mdm4 and the p53-effector p21waf1; essential components of the metabolic fuel-sensing pathway: AMPK and mTORC; and the recently positioned sestrins, as discussed in the text.mTORC: Mammalian target of rapamycin complex.
